citronellol
Pelophylax nigromaculatus, Comparative Toxicogenomics Database, MeSH C007078

Effects on cell and tissue processes:
- citronellol results in decreased positive regulation of neuronal action potential, in Sciatic Nerve (PMID 26038703)
